L-cysteine biosynthesis in Aeropyrum pernix (strain ATCC 700893 / DSM 11879 / JCM 9820 / NBRC 100138 / K1)

Class: Amino-acid biosynthesis

Sub-pathway: L-cysteine from L-serine
Step 2 of 2: Protein CysO, gene cysO (APE_1586), UniProt Q9YBL2, EC 4.2.1.22, 2.5.1.47, 2.5.1.65
  O-acetyl-L-serine + hydrogen sulfide = L-cysteine + acetate [RHEA:14829] PMID:12644499
  O-phospho-L-serine + hydrogen sulfide + H(+) = L-cysteine + phosphate [RHEA:10252] PMID:16005886
  L-homocysteine + L-serine = L,L-cystathionine + H2O [RHEA:10112] PMID:12644499, PMID:16005886
  Cofactors: pyridoxal 5'-phosphate
  Function: Cysteine synthase that can also catalyze the synthesis of S-sulfo-L-cysteine from thiosulfate and O(3)-acetyl-L-serine, as well as the sulfhydrylation of L-serine by sulfide.
